One subsystem of OptFlux repository model iBT721, a genome-scale metabolic model of Lactiplantibacillus plantarum WCFS1: 2 reactions and 4 genes.

1. acetyl CoA C acetyltransferase, EC 2.3.1.9
   2 Acetyl CoA → Acetoacetyl CoA + CoA  (cytosol)

2. UDPglucose 4 epimerase, EC 5.1.3.2
   UDPglucose ⇌ UDPgalactose  (cytosol)
   Genes: lp_0709 or lp_1200 or lp_2105 or lp_3481

Genes: lp_0709, lp_1200, lp_2105, lp_3481

Subsystem: Lipid  Cell Wall Metabolism